Regulon: ArgR regulon
Species: Mycobacterium marinum M
Database: RegPrecise 3
Biological process: Arginine biosynthesis
Effector: Arginine
Regulator family: ArgR
Regulator locus tag: MMAR_2467
Regulog: ArgR - Mycobacteriaceae
Regulator type: Transcription factor
Regulation mode: repressor (activator)
Size: 8 genes in 1 operons
Method: comparative genomics reconstruction; positions are relative to the first gene's start codon

Regulated operons:
- argC-argJ-argB-argD-argF-argR-argG-argH. Site: TTTGCGAAATATTGCATA at -37 (score 5.6). Genes: argC (MMAR_2462): N-acetyl-gamma-glutamyl-phosphate reductase (EC 1.2.1.38); argJ (MMAR_2463): Glutamate N-acetyltransferase (EC 2.3.1.35) / N-acetylglutamate synthase (EC 2.3.1.1); argB (MMAR_2464): Acetylglutamate kinase (EC 2.7.2.8); argD (MMAR_2465): Acetylornithine aminotransferase (EC 2.6.1.11); argF (MMAR_2466): Ornithine carbamoyltransferase (EC 2.1.3.3); argR (MMAR_2467): Arginine metabolism transcriptional regulator ArgR, ArgR family; argG (MMAR_2468): Argininosuccinate synthase (EC 6.3.4.5); argH (MMAR_2469): Argininosuccinate lyase (EC 4.3.2.1).
